SynGO synapse annotation of Adam22
Organism: Mus musculus
Type: Gene Ontology causal activity model
Rationale: Fig. 4 ADAM22 binds LGl1 and regulates the number of synaptic AMPARs Literal "The effects of LGI1 on synaptic currents could be prevented by preincubation of LGI1 with ADAM22-ED (Fig. 4A) (ADAM22-ED 0 0.59 T 0.06; LGI1þADAM22-ED 0 0.65 T 0.07), suggesting that an interaction between LGI1 and ADAM22 was required for the increased AMPA/NMDA ratio. To determine whether LGI1 directly affects the number of synaptic AMPARs, we measured AMPAR-mediated spontaneous miniature excitatory postsynaptic currents (mEPSCs). LGI1 incubation increased the average amplitude of these events (n 0 17, both groups, P G 0.005), and preincubation of LGI1 with ADAM22-ED blocked this increase (Fig. 4, B and D)." 7/6/2017 Pim - The role of ADAM22 in this process is derived form combined evidences: (i) ADAM22 is a receptor for LGI1 in neurons (Fig.3). Literal: " Taken together, these results imply that secreted LGI1 serves as a specific extracellular ligand for ADAM22 and that the LGI1/ADAM22 complex is scaffolded by PSD-95." (ii) ADAM22-ECD infusion acts as a dom.neg. for the activation of postsynaptic ADAM22 receptors by LGI1 (Fig.4) that mediates the increase of synaptic AMPA receptors.. Experimental description: Information form Supporting Online Material "Acute hippocampal slices (300-400 μm) were obtained from P24-P29 Sprague-Dawley rats with standard procedures." 7/6/2017 Pim - Species of the infused Adam22 protein is unknown. Species information requested to Masaki Fukata ([e-mail address] , d.d. 7/6/2017). His answer was: "Dear Dr. Pim van Nierop, Thank you for the note. In the paper, we used the following genes. ADAM22 is "mouse". LGI1 is "rat". Best regards, Masaki" The species was set to **mouse** based on this reply.

Annotated activities:
1. activity of Adam22 [PMID 16990550]
   part of: neurotransmitter receptor localization to postsynaptic specialization membrane (occurs in glutamatergic synapse (part of hippocampal formation)) [PMID 16990550]
2. activity of Adam22 [PMID 16990550]
   part of: neurotransmitter receptor localization to postsynaptic specialization membrane (occurs in glutamatergic synapse (part of brain)) [PMID 16990550]

Gene products: Adam22